Regulation of macrophage function in tumors: the multifaceted role of NFKB
Regulation of macrophage function in tumors: the multifaceted role of NF-κB. Thorsten Hagemann, et al. Blood. ;113(14):3139-3146. PMC2869029, F1

TLR/IL-1R pathway, IL-1R, and all TLRs (except TLR3) signal through the adaptor protein MyD88, leading to NF-κB activation and transcription of proinflammatory cytokine genes. It also triggers activation of MAPKs (eg, JNK, p38) and its downstream transcription factor, AP-1, which coregulates proinflammatory cytokine expression. The TRIF or MyD88-independent signaling pathway triggered by TLR4 or TLR3 signals via the adaptor protein TRIF, which induces a phosphorylation cascade involving activation of IKKi, TBK1, and downstream transcription factor IRF3, leading to IFN-β transcription. IFN-β in turn binds to its cognate receptor (IFNAR1/2) and induces STAT1-mediated expression of IFN-inducible chemokine genes. IFNAR1/2 also serves as the receptor for IFN-α and IFN-γ. The requirement for IRFs is also shown. STAT3 and STAT6 activation induced by IL-10, IL-4, and IL-13 regulates the expression of several M2 genes and also inhibits STAT1 induction. p50 NF-κB homodimers also negatively regulated TLR/IL-1R signaling. Distinct transcription factor specific binding consensus sequences on gene promoters are indicated with different colors. “P” indicates phosphorylation; red T-bars indicate negative regulation.

Automatic matches of the figure's words to Homo sapiens gene names (unchecked): IFNAR1, IFNAR2, MYD88, STAT3, IRF1, IRF3, IRF7, STAT6, IRF5, ARG1, ARG2, IL6, IL1B, CXCL10, SOCS3
